Menthol
Danio rerio, Comparative Toxicogenomics Database, MeSH D008610

Effects on cell and tissue processes:
- Menthol results in increased behavioral response to chemical pain, in Lip (PMID 30496739)
- Morphine inhibits the reaction [Menthol results in increased behavioral response to chemical pain], in Lip (PMID 30496739)
- Oleanolic Acid inhibits the reaction [Menthol results in increased behavioral response to chemical pain], in Lip (PMID 30496739)
